Reaction: 2 Ferredoxin oxided form 2Fe 2S (MNXM1092968) + 2 IscS sulfur acceptor protein (MNXM146401) + IscU with two bound [2Fe-2S] clusters (MNXM148287) = 2 Ferredoxin oxided form 2Fe 2S (MNXM1092969) + 2 Fe(2+) (MNXM1370983) + 2 IscS with bound sulfur (MNXM146402) + IscU with bound [2Fe-2S] cluster (MNXM147129)
Not balanced or not checked.
Compounds:
- Ferredoxin oxided form 2Fe 2S (MNXM1092968; biggM:fdxo_22)
- IscS sulfur acceptor protein (MNXM146401; biggM:iscs)
- IscU with two bound [2Fe-2S] clusters (MNXM148287; biggM:iscu_2fe2s2)
- Ferredoxin oxided form 2Fe 2S (MNXM1092969; biggM:fdxr_22)
- Fe(2+) (MNXM1370983; chebi:29033), Fe, charge 2, SMILES [Fe+2]
- IscS with bound sulfur (MNXM146402; biggM:iscssh)
- IscU with bound [2Fe-2S] cluster (MNXM147129; biggM:iscu_2fe2s)

The same reaction in each source database:
- BiGG: 4 H+ + 2 IscS sulfur acceptor protein + IscU with two bound [2Fe-2S] clusters + 2 Ferredoxin  oxided form 2Fe 2S = 2 Fe2+ mitochondria + 2 IscS with bound sulfur + IscU with bound [2Fe-2S] cluster + 2 Ferredoxin  oxided form 2Fe 2S

Names: ISC 2Fe 2S Synthesis II

Source identifiers: BiGG I2FE2SS2fdx
MetaNetX MNXR158947
